# brivanib
Type: synthetic organic

Targets:
1. fibroblast growth factor receptor 1 [FGFR1] (inhibitor, inhibition; pIC50 6.8; human; PMID 16570908)
2. fibroblast growth factor receptor 1 [FGFR1] (inhibitor, inhibition; pKd 8.3; human; PMID 22037378)
3. fms related receptor tyrosine kinase 1 [FLT1] (inhibitor, inhibition; pIC50 6.4; human; PMID 16570908)
4. kinase insert domain receptor [KDR] (inhibitor, inhibition; pIC50 7.6; human; PMID 16570908)